KRT8P41 (Homo sapiens): relations recorded in Comparative Toxicogenomics Database

KRT8P41 is affected by aflatoxin B1 [PMID 30157460]; aristolochic acid A [PMID 33212167]; benzo[a]pyrene [PMID 27901495]; bisphenol A [PMID 31715268]; sunitinib [PMID 31533062]; valproic acid [PMID 29154799].